MNXR116854: reaction in the MetaNetX namespace

Reaction: decanoate + a reduced flavin + O2 = 10-hydroxydecanoate + an oxidized flavin + H2O
Not balanced or not checked.
Compounds:
- decanoate (MNXM1043; chebi:27689), C10H19O2, charge -1, SMILES CCCCCCCCCC(=O)[O-]
- a reduced flavin (MNXM728238; chebi:62787), C12H11N4O2*, charge 0, SMILES [*]N1C2=CC(C)=C(C)C=C2NC2=C1NC(=O)NC2=O
- O2 (MNXM735438; chebi:15379), O2, charge 0, SMILES O=O
- 10-hydroxydecanoate (MNXM3785; chebi:11305), C10H19O3, charge -1, SMILES O=C([O-])CCCCCCCCCO
- an oxidized flavin (MNXM729100; chebi:60531), C12H8N4O2*, charge -1, SMILES [*]N1C2=CC(C)=C(C)C=C2N=C2C(=O)[N-]C(=O)N=C21
- H2O (WATER; mnx:WATER), H2O, charge 0, SMILES [H]O[H]
EC numbers: 1.14.14.M34

The same reaction in each source database:
- MetaCyc RXN-11325: decanoate + a reduced [NADPH-hemoprotein reductase] + dioxygen => 10-hydroxydecanoate + an oxidized [NADPH-hemoprotein reductase] + H2O
